Halothane
Canis lupus familiaris, Comparative Toxicogenomics Database, MeSH D006221

Effects on cell and tissue processes:
- Halothane results in decreased cardiac muscle contraction, in Heart Ventricles (PMID 6855254)
- Dobutamine inhibits the reaction [Halothane results in decreased regulation of blood pressure], in Arteries (PMID 7734265)
- Halothane affects regulation of blood pressure, in Cardiovascular System (PMID 7463848)
- Halothane results in decreased regulation of blood pressure, in Arteries (PMID 7734265)
- Halothane results in decreased regulation of blood pressure, in Cardiovascular System (PMID 1973875, 7888518, 8853096)
- Nifedipine promotes the reaction [Halothane results in decreased regulation of blood pressure], in Cardiovascular System (PMID 7888518)
- Phenylephrine inhibits the reaction [Halothane results in decreased regulation of blood pressure], in Arteries (PMID 7734265)
- Halothane results in decreased regulation of heart rate, in Heart (PMID 1289497)
- Halothane results in increased regulation of heart rate, in Heart (PMID 8853096)
- Halothane inhibits the reaction [Acetylcholine inhibits the reaction [Norepinephrine results in increased vasoconstriction]], in Femoral Artery (PMID 3257364)
- Halothane inhibits the reaction [azepexole results in increased vasoconstriction], in Saphenous Vein (PMID 2884899)
- Halothane inhibits the reaction [Indomethacin promotes the reaction [Oxygen deficiency results in increased vasoconstriction]], in Lung (PMID 2108811)
- Halothane inhibits the reaction [Norepinephrine results in increased vasoconstriction], in Carotid Arteries (PMID 3257364)
- Halothane inhibits the reaction [Oxygen deficiency results in increased vasoconstriction], in Lung (PMID 2297116)
- Halothane promotes the reaction [Norepinephrine results in increased vasoconstriction], in Femoral Artery (PMID 3257364)
- Halothane results in increased vasoconstriction, in Blood Vessels (PMID 1973875)
- Halothane results in increased vasoconstriction, in Lung (PMID 8627549)
- Halothane inhibits the reaction [Cromakalim results in increased vasodilation], in Lung, Blood Vessels (PMID 9105237)
- Halothane inhibits the reaction [Nitroprusside promotes the reaction [Cyclic GMP results in increased vasodilation]], in Lung, Blood Vessels (PMID 1328139)
- Halothane inhibits the reaction [S-nitro-N-acetylpenicillamine results in increased vasodilation], in Cerebral Arteries (PMID 9495413)
- Halothane promotes the reaction [Isoproterenol results in increased vasodilation], in Lung, Blood Vessels (PMID 12151940)
- Halothane results in decreased vasodilation, in Cerebral Arteries (PMID 9495413)
